Organism: Prosthecochloris aestuarii (strain DSM 271 / SK 413)

Member: Malonyl-[acyl-carrier protein] O-methyltransferase, gene bioC (Paes_2187), UniProt B4S687, EC 2.1.1.197
  malonyl-[ACP] + S-adenosyl-L-methionine = malonyl-[ACP] methyl ester + S-adenosyl-L-homocysteine [RHEA:17105]
  Evidence for the pathway: by sequence model

Sub-pathway: biotin from 7,8-diaminononanoate
Step 2 of 2: Biotin synthase, gene bioB (Paes_2190), UniProt B4S690, EC 2.8.1.6
  (4R,5S)-dethiobiotin + (sulfur carrier)-SH + 2 reduced [2Fe-2S]-[ferredoxin] + 2 S-adenosyl-L-methionine = (sulfur carrier)-H + biotin + 2 5'-deoxyadenosine + 2 L-methionine + 2 oxidized [2Fe-2S]-[ferredoxin] [RHEA:22060]
  Cofactors: [4Fe-4S] cluster, [2Fe-2S] cluster
  Evidence for the pathway: by sequence model

Pathway: biotin biosynthesis (cofactor biosynthesis) in Prosthecochloris aestuarii (strain DSM 271 / SK 413).
